MNXR113203: ectoine aminohydrolase

Reaction: L-ectoine (MNXM1101175) + H2O (WATER) = (2S)-2-acetamido-4-aminobutanoate (MNXM7567)
Mass and charge balanced.
Compounds:
- L-ectoine (MNXM1101175; chebi:58515), C6H10N2O2, charge 0, SMILES CC1=[NH+][C@H](C(=O)[O-])CCN1
- H2O (WATER; mnx:WATER), H2O, charge 0, SMILES [H]O[H]
- (2S)-2-acetamido-4-aminobutanoate (MNXM7567; chebi:77587), C6H12N2O3, charge 0, SMILES CC(=O)N[C@@H](CC[NH3+])C(=O)[O-]
EC numbers: 3.5.4.44 (ectoine hydrolase)

The same reaction in each source database:
- KEGG R09800 (ectoine aminohydrolase): Ectoine + H2O <=> N(alpha)-Acetyl-L-2,4-diaminobutyrate
- MetaCyc RXN-18397: ectoine + H2O => (2S)-2-acetamido-4-aminobutanoate
- Rhea 52304: L-ectoine + H2O = (2S)-2-acetamido-4-aminobutanoate
- ModelSEED rxn16641 (R09800): H2O + Ectoine = N-alpha-Acetyl-L-2,4-diaminobutyrate
